Reaction: 2-hydroxy-3-oxosuccinate(2-) (MNXM1091683) + NADH (MNXM10) = (2R,3S)-tartrate (MNXM1091684) + NAD(+) (MNXM8)
Not balanced or not checked.

The same reaction in each source database:
- BiGG: Nicotinamide adenine dinucleotide + (2R,3S)-tartrate = H+ + Nicotinamide adenine dinucleotide - reduced + 2-hydroxy-3-oxosuccinate(2-)

Names: RXN-8643

Source identifiers: BiGG TARTH
MetaNetX MNXR162907
